Activation, JAK/STAT pathway
Key event 1282, AOP-Wiki

Level of organisation: Cellular
Cell type: eukaryotic cell
Component: process signaling (GO:0023052), object Janus kinase (PR:000025748), action increased
Component: process signaling (GO:0023052), object signal transducer and transcription activator STAT (PR:000001933), action increased
Downstream events: Activation, TGF-beta pathway

Part of:
- Janus kinase (JAK)/Signal transducer and activator of transcription (STAT) and Transforming growth factor (TGF)-beta pathways activation leading to reproductive failure (AOP 208, as key event)